NOP
KEGG compound C11491
Also called: 2-(2-Naphthalenyloxy)propanoic acid; 2-(2-Naphthoxy)propionic acid

Properties
Formula: C13H12O3
Exact mass: 216.0786
Mol weight: 216.2326

Cross-references
CAS: 10470-82-3
PubChem: 13661
ChEBI: 7440
NIKKAJI: J27.830K
